dihydrodipicolinate synthase (EC 4.3.3.7): catalytic mechanism

Dihydrodipicolinate synthase (DHDPS) catalyses the aldol-like condensation of pyruvate and L-aspartate beta semi-aldehyde (S-ASA). It is an enzyme involved in the lysine biosynthetic pathway of procaryotes, some Phycomycetes and higher plants. Since this pathway is not present in animals, pathway members such as DHDPS have become attractive targets for rational antibiotic and herbicide drug design.
Reference protein: 4-hydroxy-tetrahydrodipicolinate synthase, dapA (P0A6L2) of Escherichia coli (strain K12)
Reaction: pyruvate (CHEBI:15361) + L-aspartic acid 4-semialdehyde betaine (CHEBI:537519) => (2S,4S)-4-hydroxy-2,3,4,5-tetrahydrodipicolinate(2-) (CHEBI:67139) + hydron (CHEBI:15378) + water (CHEBI:15377)

Catalytic residues:
- Arg138 (Arg138 in PDB 1dhp chain A, CATH 3.20.20.70): electrostatic stabiliser
- Thr44 (Thr44 in PDB 1dhp chain A, CATH 3.20.20.70): hydrogen bond acceptor, hydrogen bond donor
- Ile203 (Ile203 in PDB 1dhp chain A, CATH 3.20.20.70), main-C: activator, increase electrophilicity, polar interaction, steric role
- Tyr133 (Tyr133 in PDB 1dhp chain A, CATH 3.20.20.70): activator, electrostatic stabiliser, hydrogen bond donor, proton acceptor, proton donor, proton relay
- Lys161 (Lys161 in PDB 1dhp chain A, CATH 3.20.20.70): covalently attached, electron pair acceptor, electron pair donor, hydrogen bond acceptor, hydrogen bond donor, nucleofuge, nucleophile, proton acceptor, proton donor
- Tyr107 (Tyr107 in PDB 1dhp chain B, CATH 3.20.20.70): hydrogen bond donor

Mechanism proposal 1 (rating 3 of 3): In the first step, the E-amino group of the active site Lys161 acts as a nucleophile towards the keto group of pyruvate, forming an internal Schiff base adduct. Tyr133 is aligned to form a hydrogen bond with the keto oxygen of pyruvate which accelerates the dehydration of the tetrahedral intermediate during Schiff base formation. The enamine tautomer of the Schiff base adds to the dehydrated (S)-ASA, and this species then undergoes cyclisation to form HTPA. This cyclisation could occur outside of the active site, with water acting as the nucleophile and displacing Lys161 from the Schiff base adduct. A conserved strained peptide carbonyl is thought to enhance the reactivity of the active site by polarizing the pyruvate substrate. Also, the release of strain in the peptide conformation, triggered by the binding of (S)-ASA may couple to the condensation reaction and increase the free energy associated with catalysis.
Step 1. Lys161 acts as a nucleophile towards the keto group of the pyruvate substrate, forming a covalently bound enzyme-substrate intermediate. The pyruvate is polarised by the presence of the main chain carbonyl of Ile203, increasing its electrophilicity.
Step 2. Proton transfer activates Schiff base formation in the next reaction step.
Step 3. Elimination of water results in Schiff base formation.
Step 4. The covalently bound lysine abstracts a proton from the terminal carbon to form the ene tautomer.
Step 5. L-aspartate semi aldehyde is thought to enter the active site in the hydrate form. It then undergoes reversible dehydration to form the protonated aldehyde form.
Step 6. The enamine tautomer of the Schiff base adds to the dehydrated L-aspartate semi aldehyde in a conjugate nucleophilic attack.
Step 7. A 6-exo-tet cyclisation (Baldwin's classification) occurs in the enzyme-substrate intermediate. Dobson et al. [PMID:18787203] have suggested that the cyclisation process may occur outside of the active site and that once addition has occurred, hydrolysis breaks the enzyme-substrate bond and the acyclic intermediate leaves the active site. In this alternative mechanism, the hydrolytic water is activated by the carbonyl backbone of Ile203
Step 8. Proton transfer is mediated through Tyr133.
Step 9. The product is formed and the active site is regenerated for further catalysis.
Chemical components: bimolecular nucleophilic addition, intramolecular nucleophilic addition, cyclisation, enzyme-substrate complex formation, intermediate terminated, inferred reaction step, native state of enzyme regenerated, overall product formed, proton relay, enzyme-substrate complex cleavage, unimolecular elimination by the conjugate base, tautomerisation (not keto-enol), dehydration, overall reactant used, intermediate formation, proton transfer
References: Conserved main-chain peptide distortions: A proposed role for Ile203 in catalysis by dihydrodipicolinate synthase (PMID:18787203); Reaction Mechanism ofEscherichia coliDihydrodipicolinate Synthase Investigated by X-ray Crystallography and NMR Spectroscopy†,‡ (PMID:8993314); doi:doi:10.1016/j.biochi.2009.05.013
